Synj2bp (MGI:MGI:1344347)
Organism: Mus musculus
Type: Gene Ontology causal activity model

Annotated activities:
- Synj2bp acts causally upstream of or within cytoplasm organization [PMID 10357812]
- Synj2bp acts causally upstream of or within protein targeting [PMID 11882656]
- Synj2bp acts causally upstream of or within regulation of endocytosis [PMID 11882656]
- Synj2bp acts causally upstream of or within Rho protein signal transduction [PMID 11882656]
- Synj2bp has protein binding; input Acvr2b [PMID 11882656]
Other statements:
- Synj2bp (located in mitochondrial outer membrane) [PMID 10357812]